Fatty acid biosynthesis model and pathway distance calculation method
Gaussian graphical modeling reconstructs pathway reactions from high-throughput metabolomics data. Jan Krumsiek, et al. BMC Syst Biol. 2011;5:21-21. PMC3224437, F4

Fatty acid biosynthesis model and pathway distance calculation method. A: De novo synthesis of fatty acids with initial SCD-dependent desaturations (left), and the ω-3 and ω-6 poly-unsaturated fatty acid pathways (middle and right). Note that we omitted the specific positions of each double-bond since the mass-spectrometry technique in our study does not resolve positional information. B: Exemplary distance calculation on two lyso-PCs. We projected lipid side chain compositions onto the respective fatty-acid biosynthesis reactions. Reaction reversibility is not taken into account in our calculation, i.e. distances are always symmetric. C: If no known pathway connection between two fatty acids exists, we assign a formal distance of infinity. D: For phospholipids that contain two fatty acid residues we need to take into account all combinatorial variants. We here show three variants for the connection between PC aa C38:4 and PC aa C38:5. In these examples, PC aa C38:4 could either consist of C18:0+C20:4 or C16:0+C22:4, while PC aa C38:5 could be C18:0+C20:5 or C16:0+C22:5. The shortest possible distance, one in this case, will be used for further calculations.

Automatic matches of the figure's words to Homo sapiens gene names (unchecked): FADS2, FAS, FADS1, SCD, PC
